Organism: Rhizobium johnstonii (strain DSM 114642 / LMG 32736 / 3841) (Rhizobium leguminosarum bv. viciae)

Sub-pathway: glycine from L-threonine
Step 1 of 2: L-threonine 3-dehydrogenase, gene tdh (RL3404), UniProt Q1MDT5, EC 1.1.1.103
  L-threonine + NAD(+) = (2S)-2-amino-3-oxobutanoate + NADH + H(+) [RHEA:13161]
  Cofactors: Zn(2+)
  Location: Cytoplasm
  Evidence for the pathway: by sequence model

Pathway: L-threonine degradation via oxydo-reductase pathway (amino-acid degradation) in Rhizobium johnstonii (strain DSM 114642 / LMG 32736 / 3841) (Rhizobium leguminosarum bv. viciae).
